Pathway: CTP biosynthesis via salvage pathway
Organism: Escherichia coli (strain K12)

Class: Pyrimidine metabolism

Sub-pathway: CTP from cytidine
Step 1 of 3: Uridine kinase, gene udk (b2066), UniProt P0A8F4, EC 2.7.1.48
  uridine + ATP = UMP + ADP + H(+) [RHEA:16825]
  cytidine + ATP = CMP + ADP + H(+) [RHEA:24674]
  Location: Cytoplasm
